ICAM4 (Homo sapiens): relations recorded in Comparative Toxicogenomics Database
Pathway Commons computed the links between genes from records about chemicals. Many just mean that two genes share a chemical or a treatment in the cited papers.

ICAM4 has its expression controlled by NOG [PMID 27188386].
ICAM4 is affected by (-)-demecolcine [PMID 23649840]; 2,3,7,8-tetrachlorodibenzodioxine [PMID 21570461, 21632981, 22574217]; N(alpha)-methyl-L-tryptophan [PMID 31054353]; S-(1,2-dichlorovinyl)-L-cysteine [PMID 35811015]; Vanadium [PMID 19000753]; Vincristine [PMID 23649840]; aflatoxin B1 [PMID 20106945, 21632981, 21641981]; all-trans-retinoic acid [PMID 33167477]; aripiprazole [PMID 31476115]; benzo[a]pyrene [PMID 20106945, 21632981, 27901495, 32234424]; benzo[a]pyrene diol epoxide I [PMID 20382639]; bisphenol A [PMID 29275510, 31601247, 32145629]; butanal [PMID 26079696]; cyclosporin A [PMID 17942131, 20106945, 21632981, 25562108]; dicrotophos [PMID 28302478]; dorsomorphin [PMID 27188386]; doxorubicin [PMID 29803840]; entinostat [PMID 26272509, 27188386]; formaldehyde [PMID 23649840]; fulvestrant [PMID 31601247]; hydrogen peroxide [PMID 18951874]; lipopolysaccharide [PMID 35811015]; ozone [PMID 31476115]; paracetamol [PMID 22230336, 33387578]; propanal [PMID 26079696].
ICAM4 is affected by quercetin [PMID 21632981]; silicon dioxide [PMID 23806026]; sunitinib [PMID 31533062]; theophylline [PMID 18951874]; triclosan [PMID 30510588]; valproic acid [PMID 24383497, 25979313, 28001369, 29154799].